A lipid-related gene of Macaca mulatta (LIPID MAPS Proteome Database).

Together, these records describe Rchy1, ring finger and CHY zinc finger domain containing 1, E3 ubiquitin protein ligase (Macaca mulatta).